Regulog: Cobalamin - Ralstonia
Species: Ralstonia
Database: RegPrecise 3
Biological process: Cobalamin biosynthesis
Effector: Adenosylcobalamin
Regulator family: RF00174
Regulator type: RNA regulatory element
Genomes: Cupriavidus taiwanensis (7 genes); Ralstonia eutropha JMP134 (7 genes); Ralstonia metallidurans CH34 (7 genes); Ralstonia solanacearum GMI1000 (10 genes); Ralstonia eutropha H16 (7 genes); Ralstonia pickettii 12J (7 genes)

Regulated gene orthologs, most conserved first:
- btuB (Outer membrane vitamin B12 receptor BtuB): 6 of 6 genomes (RALTA_A2446, Reut_A0654, Rmet_2789, RS02718, H16_A2972, Rpic_2667)
- btuC (Vitamin B12 ABC transporter, permease component BtuC): 6 of 6 genomes (RALTA_A2445, Reut_A0655, Rmet_2788, RS02719, H16_A2971, Rpic_2666)
- btuD (Vitamin B12 ABC transporter, ATPase component BtuD): 6 of 6 genomes (RALTA_A2444, Reut_A0656, Rmet_2787, RS02720, H16_A2970, Rpic_2665)
- cobT (Nicotinate-nucleotide--dimethylbenzimidazole phosphoribosyltransferase (EC 2.4.2.21)): 6 of 6 genomes (RALTA_A2442, Reut_A0658, Rmet_2785, RSc2397, H16_A2968, Rpic_2663)
- cobS (Cobalamin synthase): 6 of 6 genomes (RALTA_A2441, Reut_A0659, Rmet_2784, RSc2396, H16_A2967, Rpic_2662)
- cobC (Alpha-ribazole-5'-phosphate phosphatase (EC 3.1.3.73)): 6 of 6 genomes (RALTA_A2440, Reut_A0660, Rmet_2783, RS02727, H16_A2966, Rpic_2661)
- btuR (Cob(I)alamin adenosyltransferase (EC 2.5.1.17)): 5 of 6 genomes (RALTA_A2443, Reut_A0657, Rmet_2786, H16_A2969, Rpic_2664)
- hoxN (HoxN/HupN/NixA family cobalt transporter): 1 of 6 genomes (RSp0628)
- cbiW (Putative 2Fe-2S ferredoxin CbiW involved in B12 biosynthesis): 1 of 6 genomes (RS03740)
- cobN (CobN component of cobalt chelatase involved in B12 biosynthesis): 1 of 6 genomes (RSp0626)
- chlID (ChlI component of cobalt chelatase involved in B12 biosynthesis / ChlD component of cobalt chelatase involved in B12 biosynthesis): 1 of 6 genomes (RS03742)
